Organism: Pseudomonas aeruginosa (strain LESB58)

Sub-pathway: alpha-ribazole from 5,6-dimethylbenzimidazole
Step 1 of 2: Nicotinate-nucleotide--dimethylbenzimidazole phosphoribosyltransferase, gene cobT (PLES_40331), UniProt B7UWH1, EC 2.4.2.21
  5,6-dimethylbenzimidazole + nicotinate beta-D-ribonucleotide = alpha-ribazole 5'-phosphate + nicotinate + H(+) [RHEA:11196]
  Function: Catalyzes the synthesis of alpha-ribazole-5'-phosphate from nicotinate mononucleotide (NAMN) and 5,6-dimethylbenzimidazole (DMB).
  Evidence for the pathway: by sequence model

Pathway: alpha-ribazole biosynthesis (nucleoside biosynthesis) in Pseudomonas aeruginosa (strain LESB58).
